MNXR180307: TR_met1077_c_p

Reaction: (3R,5S)-1-pyrroline-3-hydroxy-5-carboxylate (MNXM1372469) [side 1] = (3R,5S)-1-pyrroline-3-hydroxy-5-carboxylate (MNXM1372469) [side 2]
Mass and charge balanced. Transport between compartments.
Compounds:
- (3R,5S)-1-pyrroline-3-hydroxy-5-carboxylate (MNXM1372469; chebi:62612), C5H6NO3, charge -1, SMILES O=C([O-])[C@@H]1C[C@@H](O)C=N1

The same reaction in each source database:
- ModelSEED rxn33379 (TR_met1077_c_p): 3-Hydroxy-L-1-pyrroline-5-carboxylate [inside] = 3-Hydroxy-L-1-pyrroline-5-carboxylate [outside]
